Organism: Pseudomonas aeruginosa PAO1
Location: Outer Membrane
General function: transport
Specific function: porin activity

Protein: probable porin (PA2213); also called opdG